# Lupanine <=> 13-Hydroxylupanine
KEGG reaction R09050

Equation:
Lupanine <=> 13-Hydroxylupanine

Compounds:
  13-Hydroxylupanine (C02621, C15H24N2O2)
  Lupanine (C10772, C15H24N2O)

Substrate-product pairs:
  13-Hydroxylupanine / Lupanine (RC00478)

Pathways:
  Tropane, piperidine and pyridine alkaloid biosynthesis (map00960)

Comment:
  enzyme not yet characterized
